Pathway: L-arginine degradation via AST pathway
Organism: Vibrio vulnificus (strain CMCP6)

Class: Amino-acid degradation

Sub-pathway: L-glutamate and succinate from L-arginine
Step 4 of 5: N-succinylglutamate 5-semialdehyde dehydrogenase, gene astD (VV1_1315), UniProt Q8DCS9, EC 1.2.1.71
  N-succinyl-L-glutamate 5-semialdehyde + NAD(+) + H2O = N-succinyl-L-glutamate + NADH + 2 H(+) [RHEA:10812]
  Function: Catalyzes the NAD-dependent reduction of succinylglutamate semialdehyde into succinylglutamate.
  Evidence for the pathway: by sequence model
Step 5 of 5: Succinylglutamate desuccinylase, gene astE (VV1_2783), UniProt Q8D926, EC 3.5.1.96
  N-succinyl-L-glutamate + H2O = L-glutamate + succinate [RHEA:15169]
  Cofactors: Zn(2+)
  Evidence for the pathway: by sequence model
